Organism: Mus musculus
Source: CORUM
Cell line: brain
Purification: anti bait coimmunoprecipitation
Reference: PMID 14988728

Subunits (3):
- Epha2 (Eph receptor A2): Ephrin type-A receptor 2
- Tiam1 (T cell lymphoma invasion and metastasis 1): T-lymphoma invasion and metastasis-inducing protein 1
- Efnb1 (ephrin B1): Ephrin-B1

Complex: Tiam1-Efnb1-Epha2 complex
Tiam1 physiologically interacts with ephrin-B1 and EphA2 in the brain of an E14 mouse embryo.
Functions: neurogenesis; neuron projection development
